MNXR143381: Sink pe hs 16 0 16 0(c)

Reaction: Phosphatidylethanolamine (homo sapiens, C16:0, C16:0) (MNXM147588) [side 1] = Phosphatidylethanolamine (homo sapiens, C16:0, C16:0) (MNXM147588) [side 2]
Mass and charge balanced. Transport between compartments.
Compounds:
- Phosphatidylethanolamine (homo sapiens, C16:0, C16:0) (MNXM147588; biggM:pe_hs_16_0_16_0)

The same reaction in each source database:
- BiGG SK_pe_hs_16_0_16_0_c (Sink pe hs 16 0 16 0(c)): Phosphatidylethanolamine (homo sapiens, C16:0, C16:0) [model boundary] = Phosphatidylethanolamine (homo sapiens, C16:0, C16:0) [cytosol]
